Pathway figure: Novel role for vaping in mitochondrial gene dysregulation and inflammation fundamental to disease development
Paper: A novel role for vaping in mitochondrial gene dysregulation and inflammation fundamental to disease development. Stella Tommasi, et al. Sci Rep. 2021;11:22773. PMC8611078, F4
Candidate Mus musculus genes, from OCR of the figure and alias matching: Cd4, cy, Ccr5, cod, pr

Caption: Canonical pathway analysis of differentially expressed genes in vapers and smokers by IPA. (A) Comparison Analysis was used to identify trends or similarities and differences across the datasets. The heatmap shows the top twenty canonical pathways impacted in vapers and smokers (based on P-value), allowing a direct comparison between the two groups. (B) The ‘CCR5 signaling in macrophages’ pathway was the top dysregulated pathway in vapers (P = 2.15E−04). Affected molecules include CACNA2D2, CCL3/MIP1α, CCL4/MIP1β, and GNG11. (C) The ‘Oxidative phosphorylation’ pathway was the top disrupted pathway in smokers (P = 2.80E−06). Affected molecules include ND1, ND2, ND3, ND4, ND4L, and ND5 (Complex I), Cyt b (Complex III), CO1, CO2, and CO3 (Complex IV), and ATP6 (Complex V). In both cases, Molecule Activity Predictor (MAP) analysis was used to predict how up-regulated and down-regulated genes in the datasets (red and green nodes, respectively) can affect the activity of other molecules on the pathway. For clarity, the affected genes are indicated by asterisks in the two pathways. Orange nodes, prediction of activation; blue nodes, prediction of inhibition.
